A drug

[Properties]
* Formula: C14H21NO3S
* Exact mass: 283.1242
* Mol weight: 283.39

[Efficacy]
* Antihypertensive

[Targets]
* CXCR1 (IL8RA, CD181)
* CXCR2 (IL8RB, CD182)

[Pathways of the targets]
* Cytokine-cytokine receptor interaction (hsa04060)
* Chemokine signaling pathway (hsa04062)

The drug described above: Reparixin (USAN/INN)
KEGG drug D08984

[Classification]
* Target-based classification of drugs > Cytokines and receptors > Cytokine receptors > Chemokine receptors > CXCR1 (IL8RA, CD181)
* Target-based classification of drugs > Cytokines and receptors > Cytokine receptors > Chemokine receptors > CXCR2 (IL8RB, CD182)

[Comment]
* Prevention of delayed graft function in solid organ transplant [CXCL inhibitor]

[Cross-references]
* CAS: 266359-83-5
* PubChem: 96025667
* LigandBox: D08984
